HslU---HslV peptidase (EC 3.4.25.2): catalytic mechanism

HslVU is an ATP-dependent prokaryotic proteasome. It is a homolog of the eukaryotic 26S proteasome. It is responsible for the degradation of a majority of proteins in the cell, including regulatory protein factors and abnormally folded proteins. HslVU has two protein components, HslV and HslU. HslV is a protease. By itself, HslV has a low catalytic activity. Its activity is enhanced greatly by the interaction with HslU to form HslVU complex. HslU consists of ATPase and chaperone activities. It belongs to the Hsp100/Clp family of molecular chaperones, which is a member of the extended AAA(ATPase associated with a variety of cellular activities) family. It was found that the degradation of polypeptides by HslVU has an ATP requirement. For at least one substrate, SulA protein, ATP hydrolysis is required for degradation. Though ATP hydrolysis does not seem to be mandatory.
Reference protein: ATP-dependent protease subunit HslV, hslV (P0A7B8) of Escherichia coli (strain K12); ATP-dependent protease ATPase subunit HslU, hslU (P0A6H5) of Escherichia coli (strain K12)
Reaction: dipeptide zwitterion (CHEBI:90799) + ATP(4-) (CHEBI:30616) + 2 water (CHEBI:15377) => 2 L-alpha-amino acid zwitterion (CHEBI:59869) + ADP(3-) (CHEBI:456216) + hydrogenphosphate (CHEBI:43474) + hydron (CHEBI:15378)

Mechanism proposal 1 (rating 3 of 3): HslV is an N-terminal nucleophilic (Ntn) hydrolase. N-terminal threonine residue(Thr1) hydroxyl group is deprotonated by its own -NH2 group as it attacks the substrate carbonyl to form a tetrahedral intermediate, which is stabilised by an oxyanion hole formed by the backbone NH group of Gly 45. Collapse of the tetrahedral intermediate with protonation of the departing amine group by the terminal -NH3+ group generates an acyl enzyme intermediate; this is then attacked by a water molecule that is deprotonated by the terminal -NH2 group of Thr 1 acting again as a general base. The nearby Lys 33 (in its protonated form) hydrogen bonds with the hydroxyl group oxygen atom of Thr 1 and provide a positive charge to promote deprotonation of this group in the first step of the reaction. Conserved Ser124 appears to hydrogen bond with the Thr1 N and maybe necessary to control the protonation of Thr1 N. In addition, the binding and hydrolysis of ATP by HsIU is essential for activation of protease activity in HsIV.
Step 1. N-terminal Thr 1 is deprotonated by its own -NH2 group via a water molecule. This activates Thr 1 to nucleophilically attack the carbon of the carbonyl.
Step 2. The oxyanion initiates an elimination which results in the cleavage of the peptide bond. The N-terminal product then deprotonates the N-terminus of Thr 1.
Step 3. The N-terminus of Thr 1 abstracts a proton from a water which activates it to nucleophilically attack the carbon of the ester bond.
Step 4. The oxyanion initiates another elimination which results in the release of Thr 1 which now accepts a proton from its N-terminus which returns the enzyme to its native state.
Chemical components: bimolecular nucleophilic addition, overall product formed, native state of enzyme regenerated, proton transfer, unimolecular elimination by the conjugate base, intermediate collapse, overall reactant used, intermediate formation, rate-determining step
References: HslV-HslU: A novel ATP-dependent protease complex in Escherichia coli related to the eukaryotic proteasome. (PMID:8650174); Mutagenesis of two N-terminal Thr and five Ser residues in HslV, the proteolytic component of the ATP-dependent HslVU protease (PMID:9257689); Crystal structure of heat shock locus V (HslV) from Escherichia coli (PMID:9177170); Catalytic mechanism and assembly of the proteasome. (PMID:19265443)

Catalytic residues:
- Thr2 (Thr1 in PDB 1ht1 chain A, CATH 3.60.20.10): nucleofuge, nucleophile, proton acceptor, proton donor
- Thr2 (Thr1 in PDB 1ht1 chain A, CATH 3.60.20.10), N-term: proton acceptor, proton donor
- Gly46 (Gly45 in PDB 1ht1 chain A, CATH 3.60.20.10), main-N: electrostatic stabiliser
- Lys34 (Lys33 in PDB 1ht1 chain A, CATH 3.60.20.10): electrostatic stabiliser
- Ser125 (Ser124 in PDB 1ht1 chain A, CATH 3.60.20.10): electrostatic stabiliser
